EC 4.2.1.10: 3-dehydroquinate dehydratase (BRENDA) (part 1 of 7)
Reaction: 3-dehydroquinate = 3-dehydroshikimate + H2O
Class: Lyases > Carbon-oxygen lyases > Hydro-lyases
Synonyms: More, dehydroquinate dehydratase, 3-dehydroquinase, 5-dehydroquinase, dehydratase, 3-dehydroquinate, dehydroquinase, 5-dehydroquinate dehydratase, 5-dehydroquinate hydro-lyase, DHQase, Type II dehydroquinase, Type I dehydroquinase, DHQ synthase, dehydroquinate synthase, 3-dehydroquinate dehydratase, Type I DHQase, Type II DHQase, DHQS, dehydroquinate dehydratase-shikimate dehydrogenase, DHQ-SDH, DHD/SHD, 3-dehydroquinate dehydratase/shikimate dehydrogenase, NtDHD/SHD-2, 3-dehydroquinate dehydratase /shikimate dehydrogenase isoform 2, NtDHD/SHD-1, 3-dehydroquinate dehydratase /shikimate dehydrogenase isoform 1, bifunctional 3-dehydroquinate dehydratase/shikimate dehydrogenase, chloroplast, DHQ-SDH protein, DHQase-SORase, 4.2.1.10, AfDQ, DQD, sDQD, pDQD, DHQ2, SVCR3, DHQase I, DHQ/SDH, MtDHQase, type I dehydroquinate dehydratase, DHQD, type I DHQD, membrane-bound 3-dehydroquinate dehydratase, mDQD, AroQ, aroD, type II 3-dehydroquinate dehydratase, type I 3-dehydroquinate dehydratase, 3-DHQase, DHQ1, EcDQD/SDH2, EcDQD/SDH1
BRENDA pathways: chorismate metabolism
KEGG pathways: Biosynthesis of secondary metabolites; Phenylalanine, tyrosine and tryptophan biosynthesis
MetaCyc pathways: 3-dehydroquinate biosynthesis I; chorismate biosynthesis from 3-dehydroquinate; gallate biosynthesis; quinate degradation I; quinate degradation II

Protein:
- Neurospora crassa, Cyberlindnera fabianii, Cyberlindnera jadinii, Lodderomyces elongisporus, Meyerozyma guilliermondii, Ogataea henricii, Rhodotorula mucilaginosa, Rhodotorula sphaerocarpa, Rhodotorula toruloides, Saccharomyces cerevisiae, Saccharomycopsis lipolytica, Wickerhamomyces anomalus, Aspergillus nidulans, Bacillus subtilis, Bacillus subtilis 168, Escherichia coli, Escherichia coli AB2848/pKD201, Pisum sativum, Aspergillus nidulans WA53, Helicobacter pylori, Mycobacterium tuberculosis, Salmonella enterica subsp. enterica serovar Typhi, Streptomyces coelicolor, Amycolatopsis methanolica, Brassica rapa, Salmonella enterica subsp. enterica serovar Typhimurium, Staphylococcus aureus, Gluconobacter oxydans, Gluconobacter oxydans IFO 3244, Spirogyra varians, no activity in Homo sapiens, Clostridioides difficile, Clostridioides difficile 630, Aquifex aeolicus, Salmonella enterica, Geobacillus sp. Y4.1MC1, Gluconobacter oxydans 621-H, Klebsiella pneumoniae, Klebsiella pneumoniae RYC492, Mycobacterium tuberculosis KZN 1435 [Hautala 1975, Bode 1981, Kinghorn 1982, Warburg 1984, Hawkins 1982, Chaudhuri 1986, Chaudhuri 1987, Mousdale 1985, da Silva 1986, Bottomley 1996, Gourley 1994, Moore 1993, White 1990, Moore 1992, Euverink 1992, Hawkins 1993, Schmidt 1991, Kwak 2001, Lee 2002, Price 1999, Evans 2002, Toscano 2003, Lee 2003, Sanchez-Sixto 2005, Le Sann 2004]
- further papers [Frederickson 2004, Nichols 2004, Stewart 2008, Toscano 2007, Payne 2007, Prazeres 2007, Liu 2008, Adachi 2008, Han 2009, Light 2011a, Shinagawa 2010, Peon 2010, Tran 2011, Paz 2011, Light 2011b, Tran 2010, Devi 2013, Coderch 2014, Blanco 2014, Yao 2012, Ratia 2014, Liu 2015, Maneiro 2014]
- 2 isoenzymes: the catabolic dehydroquinase is produced by the qa-2 gene and the biosynthetic dehydroquinase is produced by the constitutive aro cluster; Neurospora crassa [Catchside 1985]
- bifunctional enzyme ec 4.2.1.10/ec 1.1.1.25; Pisum sativum, Spinacia oleracea [Deka 1994, Schmidt 1991]
- bifunctional enzyme with activities of ec 1.1.1.25 and ec 4.2.1.10; Physcomitrium patens [Polley 1978]
- cultivar: Yabukia, Sayamamidor, Hatsumomiji, Boh; Camellia sinensis [Saijo 1979]
- dehydroquinase type I; Salmonella enterica subsp. enterica serovar Typhi [Frederickson 1999, Gourley 1999]
- dehydroquinase type II; Mycobacterium tuberculosis, Streptomyces coelicolor, Helicobacter pylori [Frederickson 1999, Gourley 1999]
- formerly Haemophilus pleuropneumoniae; Actinobacillus pleuropneumoniae [Maes 2004]
- mutant strain 170-27; Escherichia coli [Mitsuhashi 1954]
- pentafunctional AROM protein with activities of EC 1.1.1.25, EC 4.2.1.10, 5-dehydroquinate synthetase, 3-enolpyruvylshikimic acid 5-phosphate synthetase and shikimic acid kinase; Aspergillus nidulans [Moore 1992]
- type I dehydroquinase; Escherichia coli [Kleanthous 1992]
- type II dehydroquinase; Aspergillus nidulans [Kleanthous 1992, Frederickson 1999]
- wild type strain 74A, multienzyme complex with the activities of ec 1.1.1.25, ec 4.2.1.10, 5-dehydroquinate synthetase, 3-enolpyruvylshikimic acid 5-phosphate synthetase and shikimic acid kinase; Neurospora crassa [Jacobson 1972]
- A0A124C1Y7; Streptomyces acidiscabies [Liu 2015]
- A0A5H2WZU5, A0A5H2X4C4 (A0A5H2WZU5: cf. EC 1.1.1.25; A0A5H2X4C4: cf. EC 1.1.1.25); Eucalyptus camaldulensis [Tahara 2020]
- A5WDH9; Psychrobacter sp. PRwf-1 [Liu 2015]
- aroD (O30011); Archaeoglobus fulgidus [Smith 2008]
- aroD (P05194); Escherichia coli [Liu 2015]
- aroD (P24670); Salmonella enterica subsp. enterica serovar Typhi [Maneiro 2014, Tizon 2015]
- aroD (P36923); Enterococcus faecalis, Enterococcus faecalis ATCC 700802 [Cheung 2014]
- aroD (P58687); Salmonella enterica, Salmonella enterica LT2 [Light 2011a, Light 2011b, Light 2014, Light 2013]
- aroQ (A0A0H3FM50); Klebsiella aerogenes, Klebsiella aerogenes DSM 30053 [Liu 2015]
- aroQ (A1SZA3); Psychromonas ingrahamii, Psychromonas ingrahamii 37 [Liu 2015]
- aroQ (A3M692); Acinetobacter baumannii, Acinetobacter baumannii ATCC 17978 [Iqbal 2017]
- aroQ (A8AQF2); Citrobacter koseri, Citrobacter koseri ATCC BAA-895 [Liu 2015]
- aroQ (B2A551); Natranaerobius thermophilus, Natranaerobius thermophilus DSM 18059 [Liu 2015]
- aroQ (D1A7X0); Thermomonospora curvata, Thermomonospora curvata DSM 43183 [Liu 2015]
- aroQ (D4LCT8); Ruminococcus champanellensis, Ruminococcus champanellensis DSM 18848 [Liu 2015]
- aroQ (D4S0D1); Butyrivibrio crossotus, Butyrivibrio crossotus DSM 2876 [Liu 2015]
- aroQ (E4RLB7); Halanaerobium hydrogeniformans [Liu 2015]
- aroQ (G8M0G7); Acetivibrio clariflavus, Acetivibrio clariflavus DSM 19732 [Liu 2015]
- aroQ (I0L192); Micromonospora lupini, Micromonospora lupini Lupac 08 [Liu 2015]
- aroQ (M1E6S9); Thermodesulfobium narugense, Thermodesulfobium narugense DSM 14796 [Liu 2015]
- aroQ (N1V364); Arthrobacter crystallopoietes, Arthrobacter crystallopoietes BAB-32 [Liu 2015]
- aroQ (O52377); Corynebacterium glutamicum, Corynebacterium glutamicum DSM 20300 [Liu 2015]
- aroQ (P15474); Streptomyces coelicolor [Roszak 2002, Frederickson 2004, Stewart 2008, Blomberg 2009, Tran 2011]
- aroQ (P9WPX7); Mycobacterium tuberculosis, Mycobacterium tuberculosis H37Rv, Mycobacterium tuberculosis ATCC 25618 [Evans 2002, Frederickson 2004, Prazeres 2009, Blanco 2014, de Avila 2018, Howard 2015, Petersen 2015, Lence 2018, Miranda 2021]
- aroQ (P9WPX7) (dehydroquinase type II); Mycobacterium tuberculosis, Mycobacterium tuberculosis H37Rv [Gourley 1999]
- aroQ (P9WPX7) (gene Rv2537c or aroD); Mycobacterium tuberculosis, Mycobacterium tuberculosis H37Rv [Dias 2011]
- aroQ (Q0VMZ2); Alcanivorax borkumensis, Alcanivorax borkumensis SK-2 [Liu 2015]
- aroQ (Q48255); Helicobacter pylori, Helicobacter pylori 26695, Helicobacter pylori ATCC 700392 [Robinson 2006, Sanchez-Sixto 2008, Prazeres 2009, Prazeres 2010, Peon 2010, Tran 2011, Peon 2017, Lence 2018]
- aroQ (Q9PH97); Xylella fastidiosa, Xylella fastidiosa 9a5c [Liu 2015]
- aroQ (W6JLW3) (formerly Gluconobacter oxydans strain IFO3244); Gluconobacter oxydans, Gluconobacter oxydans NBRC3244 [Nishikura-Imamura 2014]
- aroQ-III (Q88IJ6); Pseudomonas putida, Pseudomonas putida DSM 6125 [Liu 2015]
- aroQ1 (O30557); Pseudomonas aeruginosa, Pseudomonas aeruginosa DSM [Reiling 2014]
- B7DR33; Alicyclobacillus acidocaldarius, Alicyclobacillus acidocaldarius LAA1 [Liu 2015]
- B9CK59; Lancefieldella rimae, Lancefieldella rimae ATCC 49626 [Liu 2015]
- EMB3004 (Q9SQT8); Arabidopsis thaliana [Singh 2006]
- Q6PUF9, Q6PUG0 (Q6PUF9: cv. Samsun NN; Q6PUG0: cv. Samsun NN; Q6PUG0: DHD/SHD-2; cytosolic isozyme); Nicotiana tabacum [Ding 2007]
- yqhS (P54517); Bacillus subtilis, Bacillus subtilis 168 [Liu 2015]

Reaction and mechanism:
- 3-dehydroquinate = 3-dehydroshikimate + H2O (DHQ2 catalyzes the reversible dehydration of 3-dehydroquinic acid to form 3-dehydroshikimic acid through anti elimination of water, with the loss of the more acidic pro-S hydrogen from C-2 of 3-dehydroquinate. The elimination proceeds by a stepwise E1CB mechanism involving an enol intermediate. In the first step, an essential tyrosine in the active site removes the pro-S hydrogen from C-2 of 1. The final step is the acid-catalyzed elimination of the C-1 hydroxy group, a reaction catalyzed by a histidine, which acts as a proton donor, reaction mechanism, overview); Mycobacterium tuberculosis, Streptomyces coelicolor, Helicobacter pylori [Paz 2011]
- 3-dehydroquinate = 3-dehydroshikimate + H2O (mechanism); Streptomyces coelicolor [Roszak 2002]
- 3-dehydroquinate = 3-dehydroshikimate + H2O (the first step of the reaction involves the formation of an imine intermediate between the oxo group of the 3-dehydroquinate and the enzyme); Streptomyces coelicolor [White 1990]
- 3-dehydroquinate = 3-dehydroshikimate + H2O (type I and type II DHQases are quite distinct from one another in terms of amino acid sequences and three-dimensional structures. Type I enzymes involve a syn elimination and catalyse the biosynthetic reaction. By contrast type II enzymes, which can catalyse either the biosynthetic or catabolic reactions, involve and anti elimination reaction); Streptomyces coelicolor [Evans 2002]
- 3-dehydroquinate = 3-dehydroshikimate + H2O (type I and type II DHQases have different biochemical and biophysical properties, and no sequence similarity exists between them); Helicobacter pylori [Lee 2003]
- 3-dehydroquinate = 3-dehydroshikimate + H2O (type I dehydroquinase catalyzes cis-dehydration of 3-dehydroquinate via a covalent imine intermediate); Salmonella enterica subsp. enterica serovar Typhi [Gourley 1999]
- 3-dehydroquinate = 3-dehydroshikimate + H2O (type II dehydroquinase catalyzes a trans-dehydration via an enolate intermediate); Streptomyces coelicolor, Helicobacter pylori, Mycobacterium tuberculosis [Gourley 1999]

Natural substrates and products:
- role in shikimate pathway; Streptomyces coelicolor [Roszak 2002]
- role in shikimate pathway for the biosynthesis of aromatic compounds; Salmonella enterica subsp. enterica serovar Typhi [Lee 2002]
- 3-dehydroquinate -> 3-dehydroshikimate + H2O; Archaeoglobus fulgidus, Gluconobacter oxydans, Gluconobacter oxydans IFO 3244, Helicobacter pylori, Salmonella enterica, Mycobacterium tuberculosis, Clostridioides difficile, Clostridioides difficile 630, Salmonella enterica LT2, Gluconobacter oxydans NBRC3244, Aquifex aeolicus, Mycobacterium tuberculosis H37Rv [Smith 2008, Adachi 2008, Sanchez-Sixto 2008, Light 2011a, Shinagawa 2010, Peon 2010, Light 2011b, Nishikura-Imamura 2014, Devi 2013, Coderch 2014, Blanco 2014, Yao 2012, Ratia 2014, Light 2013, Miranda 2021]
- 3-dehydroquinate -> ?; Helicobacter pylori [Gourley 1999]
- 3-dehydroquinate -> ? (enzyme of the shikimate pathway); Pisum sativum [Deka 1994]
- 3-dehydroquinate -> ? (the enzyme catalyzes the third of the seven step shikimate pathway); Escherichia coli, Escherichia coli AB2848/pKD201 [Chaudhuri 1987]
- 3-dehydroquinate -> ? (the enzyme is involved in both the catabolism of quinate and the biosynthesis of aromatic amino acids); Amycolatopsis methanolica [Euverink 1992]
- 3-dehydroquinate -> ? (the enzyme is likely to function in the shikimate pathway); Helicobacter pylori [Bottomley 1996]
- 3-dehydroquinate -> ? (type I dehydroquinase is involved in the biosynthetic shikimate pathway); Escherichia coli [Kleanthous 1992]
- 3-dehydroquinate -> ? (type II dehydroquinase is involved in the quinate pathway); Aspergillus nidulans [Kleanthous 1992]
- 3-dehydroquinate <=> 3-dehydroshikimate + H2O; Mycobacterium tuberculosis, Streptomyces coelicolor, Helicobacter pylori, Salmonella enterica [Tran 2011, Paz 2011, Tran 2010, Light 2014]
- 3-deoxy-D-arabino-heptulosonate 7-phosphate -> 3-dehydroquinate + phosphate; Helicobacter pylori [Liu 2008]
- 5-dehydroquinate -> ?; Neurospora crassa [Bode 1981]
- 5-dehydroquinate -> ? (2 isoenzymes: the catabolic dehydroquinase is produced by the qa-2 gene and the biosynthetic dehydroquinase is produced by the constitutive aro cluster); Neurospora crassa [Catchside 1985]
- 5-dehydroquinate -> ? (enzyme catalyzes the third step in the biosynthesis of chorismate); Aspergillus nidulans [Kinghorn 1982]
- 5-dehydroquinate -> ? (enzyme is involved in the biosynthesis of aromatic amino acids); Neurospora crassa [Jacobson 1972]
- 5-dehydroquinate -> ? (enzyme of the shikimate pathway); Cyberlindnera jadinii, Saccharomyces cerevisiae, Meyerozyma guilliermondii, Rhodotorula toruloides, Rhodotorula mucilaginosa, Ogataea henricii, Cyberlindnera fabianii, Wickerhamomyces anomalus, Lodderomyces elongisporus, Saccharomycopsis lipolytica, Rhodotorula sphaerocarpa [Bode 1981]
- dehydroquinate <=> dehydroshikimate + H2O; Nicotiana tabacum [Ding 2007]

References:
[Mitsuhashi 1954] Mitsuhashi, S.; Davis, B.D. Aromatic biosynthesis. XII. Conversion of 5-dehydroquinic acid to 5-dehydroshikimic acid by 5-dehydroquinase (1954), Biochim. Biophys. Acta, 15, 54-61.
[Jacobson 1972] Jacobson, J.W.; Hart, B.A.; Doy, C.H.; Giles, N.H. Purification and stability of the multienzyme complex encoded in the arom gene cluster of Neurospora crassa (1972), Biochim. Biophys. Acta, 289, 1-12.
[Hautala 1975] Hautala, J.A.; Jacobson, J.W.; Case, M.E.; Giles, N.H. Purification and characterization of catabolic dehydroquinase, an enzyme in the inducible quinic acid catabolic pathway of Neurospora crassa (1975), J. Biol. Chem., 250, 6008-6014.
[Polley 1978] Polley, L.D. Purification and characterization of 3-dehydroquinate hydrolase and shikmate oxidoreductase. Evidence for a bifunctional enzyme (1978), Biochim. Biophys. Acta, 526, 259-266.
[Saijo 1979] Saijo, R.; Takeo, T. Some properties of the initial four enzymes involved in shikimic acid biosynthesis in tea plant (1979), Agric. Biol. Chem., 43, 1427-1432.
[Bode 1981] Bode, R.; Birnbaum, D. Aggregation und Trennbarkeit der Enzyme des Shikimat-Pathway bei Hefen (1981), Z. Allg. Mikrobiol., 21, 417-422.
[Kinghorn 1982] Kinghorn, J.R.; Hawkins, A.R. Cloning and expression in Escherichia coli K-12 of the biosynthetic dehydroquinase function of the arom cluster gene from the eucaryote, Aspergillus nidulans (1982), Mol. Gen. Genet., 186, 145-152.
[Catchside 1985] Catchside, D.E.A.; Storer, P.J.; Klein, B. Cloning of the ARO cluster gene of Neurospora crassa and its expression in Escherichia coli (1985), Mol. Gen. Genet., 199, 446-451.
[Warburg 1984] Warburg, R.J.; Mahler, I.; Tipper, D.J.; Halvorson, H.O. Cloning the Bacillus 168 aroC gene encoding dehydroquinase (1984), Gene, 32, 57-66.
[Hawkins 1982] Hawkins, A.R.; Reinert, W.R.; Giles, N.H. Characterization of Neurospora crassa catabolic dehydroquinase purified from N. crassa and Escherichia coli (1982), Biochem. J., 203, 769-773.
[Chaudhuri 1986] Chaudhuri, S.; Lambert, J.M.; McColl, L.A.; Coggins, J.R. Purification and characterization of 3-dehydroquinase from Escherichia coli (1986), Biochem. J., 239, 699-704.
[Chaudhuri 1987] Chaudhuri, S.; Duncan, K.; Coggins, J.R. 3-Dehydroquinate dehydratase from Escherichia coli (1987), Methods Enzymol., 142, 320-324.
[Mousdale 1985] Mousdale, D.M.; Coggins, J.R. Subcellular localization of the common shikimate-pathway enzymes in Pisum sativum L. (1985), Planta, 163, 241-249.
[da Silva 1986] da Silva, A.J.F.; Whittington, H.; Clements, J.; Roberts, C.; Hawkins, A.R Sequence analysis and transformation by the catabolic 3-dehydroquinase (QUTE) gene from Aspergillus nidulans (1986), Biochem. J., 240, 481-488.
[Bottomley 1996] Bottomley, J.R.; Clayton, C.L.; Chalk, P.A.; Kleanthous, C. Cloning, sequencing, expression, purification and preliminary characterization of a type II dehydroquinase from Helicobacter pylori (1996), Biochem. J., 319, 559-565.
[Gourley 1994] Gourley, D.G.; Coggins, J.R.; Isaacs, N.W.; Moore, J.D.; Charles, I.G.; Hwakins, A.R. Crystallization of a type II dehydroquinase from Mycobacterium tuberculosis (1994), J. Mol. Biol., 241, 488-491.
[Moore 1993] Moore, J.D.; Hawkins, A.R.; Charles, I.G.; Deka, R.; Coggins, J.R.; Cooper, A.; Kelly, S.M.; Price, N.C. Characterization of the type I dehydroquinase from Salmonella typhi (1993), Biochem. J., 295, 277-285.
[White 1990] White, P.J.; Young, J.; Hunter, I.S.; Nimmo, H.G.; Coggins, J.R. The purification and characterization of 3-dehydroquinase from Streptomyces coelicolor (1990), Biochem. J., 265, 735-738.
[Moore 1992] Moore, J.D.; Lamb, H.K.; Garbe, T.; Servos, S.; Dougan, G.; Charles, I.G.; Hawkins, A.R. Inducible overproduction of the Aspergillus nidulans pentafunctional AROM protein and the type-I and -II 3-dehydroquinase from Salmonella typhi and Mycobacterium tuberculosis (1992), Biochem. J., 287, 173-181.
[Deka 1994] Deka, R.K.; Anton, I.A.; Dunbar, B.; Coggins, J.R. The characterisation of the shikimate pathway enzyme dehydroquinase from Pisum sativum (1994), FEBS Lett., 349, 397-402.
[Kleanthous 1992] Kleanthous, C.; Deka, R.; Davis, K.; Kelly, S.M.; Cooper, A.; Harding, S.E.; Price, N.C.; Hawkins, A.R.; Coggins, J.R. A comparison of the enzymological and biophysical properties of two distinct classes of dehydroquinase enzymes (1992), Biochem. J., 282, 687-695.
[Frederickson 1999] Frederickson, M.; Parker, E.J.; Hawkins, A.R.; Coggins, J.R.; Abell, C. Selective inhibition of type II dehydroquinases (1999), J. Org. Chem., 64, 2612-2613.
[Gourley 1999] Gourley, D.G.; Shrive, A.K.; Polikarpov, I.; Krell, T.; Coggins, J.R.; Hawkins, A.R.; Isaacs, N.W.; Sawyer, L. The two types of 3-dehydroquinase have distinct structures but catalyze the same overall reaction (1999), Nat. Struct. Biol., 6, 521-525.
[Euverink 1992] Euverink, G.J.W.; Hessels, G.I.; Vrijbloed, J.W.; Coggins, J.R.; Dijkhuizen, L. Purification and characterization of a dual function 3-dehydroquinate dehydratase from Amycolatopsis methanolica (1992), J. Gen. Microbiol., 138, 2449-2457.
[Hawkins 1993] Hawkins, A.R.; Moore, J.D.; Adeokun, A.M. Characterization of the 3-dehydroquinase domain of the pentafunctional AROM protein, and the quinate dehydrogenase from Aspergillus nidulans, and the overproduction of the type II 3-dehydroquinase from Neurospora crassa (1993), Biochem. J., 296, 451-457.
[Schmidt 1991] Schmidt, C.L.; Grundemann, D.; Groth, G.; Muler, B.; Hennig, H.; Schultz, G. Shikimate pathway in non-photosynthetic tissues. Identification of common enzymes and partial purification of dehydroquinate hydrolase-shikimate oxidoreductase and chorismate mutase from roots (1991), J. Plant Physiol., 138, 51-56.
[Kwak 2001] Kwak, J.E.; Lee, J.Y.; Han, B.W.; Moon, J.J.; Sohn, S.H.; Suh, S.W. Crystallization and preliminary X-ray crystallographic analysis of type II dehydroquinase from Helicobacter pylori (2001), Acta Crystallogr. Sect. D, 57, 279-280.
[Lee 2002] Lee, W.H.; Perles, L.A.; Nagem, R.A.; Shrive, A.K.; Hawkins, A.; Sawyer, L.; Polikarpov, I. Comparison of different crystal forms of 3-dehydroquinase from Salmonella typhi and its implication for the enzyme activity (2002), Acta Crystallogr. Sect. D, 58, 798-804.
[Maes 2004] Maes, D.; Gonzalez-Ramirez, L.A.; Lopez-Jaramillo, J.; Yu, B.; De Bondt, H.; Zegers, I.; Afonina, E.; Garcia-Ruiz, J.M.; Gulnik, S. Structural study of the type II 3-dehydroquinate dehydratase from Actinobacillus pleuropneumoniae (2004), Acta Crystallogr. Sect. D, 60, 463-471.
[Price 1999] Price, N.C.; Boam, D.J.; Kelly, S.M.; Duncan, D.; Krell, T.; Gourley, D.G.; Coggins, J.R.; Virden, R.; Hawkins, A.R. The folding and assembly of the dodecameric type II dehydroquinases (1999), Biochem. J., 338, 195-202.
[Evans 2002] Evans, L.D.B.; Roszak, A.W.; Noble, L.J.; Robinson, D.A.; Chalk, P.A.; Matthews, J.L.; Coggins, J.R.; Price, N.C.; Lapthorn, A.J. Specificity of substrate recognition by type II dehydroquinases as revealed by binding of polyanions (2002), FEBS Lett., 530, 24-30.
[Toscano 2003] Toscano, M.D.; Frederickson, M.; Evans, D.P.; Coggins, J.R.; Abell, C.; Gonzalez-Bello, C. Design, synthesis and evaluation of bifunctional inhibitors of type II dehydroquinase (2003), Org. Biomol. Chem., 1, 2075-2083.
[Lee 2003] Lee, B.I.; Kwak, J.E.; Suh, S.W. Crystal structure of the type II 3-dehydroquinase from Helicobacter pylori (2003), Proteins Struct. Funct. Genet., 51, 616-617.
[Roszak 2002] Roszak, A.W.; Robinson, D.A.; Krell, T.; Hunter, I.S.; Fredrickson, M.; Abell, C.; Coggins, J.R.; Lapthorn, A.J. The structure and mechanism of the type II dehydroquinase from Streptomyces coelicolor (2002), Structure, 10, 493-503.
[Sanchez-Sixto 2005] Sanchez-Sixto, C.; Prazeres, V.F.; Castedo, L.; Lamb, H.; Hawkins, A.R.; Gonzalez-Bello, C. Structure-based design, synthesis, and biological evaluation of inhibitors of Mycobacterium tuberculosis type II dehydroquinase (2005), J. Med. Chem., 48, 4871-4881.
[Robinson 2006] Robinson, D.A.; Stewart, K.A.; Price, N.C.; Chalk, P.A.; Coggins, J.R.; Lapthorn, A.J. Crystal structures of Helicobacter pylori type II dehydroquinase inhibitor complexes: New Directions for Inhibitor Design (2006), J. Med. Chem., 49, 1282-1290.
[Le Sann 2004] Le Sann, C.; Gower, M.A.; Abell, A.D. Inhibitors of types I and II dehydroquinase (2004), Mini Rev. Med. Chem., 4, 747-756.
[Frederickson 2004] Frederickson, M.; Roszak, A.W.; Coggins, J.R.; Lapthorn, A.J.; Abell, C. (1R,4S,5R)-3-Fluoro-1,4,5-trihydroxy-2-cyclohexene-1-carboxylic acid: the fluoro analogue of the enolate intermediate in the reaction catalyzed by type II dehydroquinases (2004), Org. Biomol. Chem., 2, 1592-1596.
[Nichols 2004] Nichols, C.E.; Lockyer, M.; Hawkins, A.R.; Stammers, D.K. Crystal structures of Staphylococcus aureus type I dehydroquinase from enzyme turnover experiments (2004), Proteins, 56, 625-628.
[Stewart 2008] Stewart, K.A.; Robinson, D.A.; Lapthorn, A.J. Type II dehydroquinase: molecular replacement with many copies (2008), Acta Crystallogr. Sect. D, 64, 108-118.
[Singh 2006] Singh, S.A.; Christendat, D. Structure of Arabidopsis dehydroquinate dehydratase-shikimate dehydrogenase and implications for metabolic channeling in the shikimate pathway (2006), Biochemistry, 45, 7787-7796.
[Toscano 2007] Toscano, M.D.; Payne, R.J.; Chiba, A.; Kerbarh, O.; Abell, C. Nanomolar inhibition of type II dehydroquinase based on the enolate reaction mechanism (2007), ChemMedChem, 2, 101-112.
[Payne 2007] Payne, R.J.; Peyrot, F.; Kerbarh, O.; Abell, A.D.; Abell, C. Rational design, synthesis, and evaluation of nanomolar type II dehydroquinase inhibitors (2007), ChemMedChem, 2, 1015-1029.
[Prazeres 2007] Prazeres, V.F.; Sanchez-Sixto, C.; Castedo, L.; Lamb, H.; Hawkins, A.R.; Riboldi-Tunnicliffe, A.; Coggins, J.R.; Lapthorn, A.J.; Gonzalez-Bello, C. Nanomolar competitive inhibitors of Mycobacterium tuberculosis and Streptomyces coelicolor type II dehydroquinase (2007), ChemMedChem, 2, 194-207.
[Ding 2007] Ding, L.; Hofius, D.; Hajirezaei, M.R.; Fernie, A.R.; Boernke, F.; Sonnewald, U. Functional analysis of the essential bifunctional tobacco enzyme 3-dehydroquinate dehydratase/shikimate dehydrogenase in transgenic tobacco plants (2007), J. Exp. Bot., 58, 2053-2067.
[Smith 2008] Smith, N.N.; Gallagher, D.T. Structure and lability of archaeal dehydroquinase (2008), Acta Crystallogr. Sect. F, 64, 886-892.
[Liu 2008] Liu, J.S.; Cheng, W.C.; Wang, H.J.; Chen, Y.C.; Wang, W.C. Structure-based inhibitor discovery of Helicobacter pylori dehydroquinate synthase (2008), Biochem. Biophys. Res. Commun., 373, 1-7.
[Adachi 2008] Adachi, O.; Ano, Y.; Toyama, H.; Matsushita, K. A novel 3-dehydroquinate dehydratase catalyzing extracellular formation of 3-dehydroshikimate by oxidative fermentation of Gluconobacter oxydans IFO 3244 (2008), Biosci. Biotechnol. Biochem., 72, 1475-1482.
[Sanchez-Sixto 2008] Sanchez-Sixto, C.; Prazeres, V.F.; Castedo, L.; Suh, S.W.; Lamb, H.; Hawkins, A.R.; Canada, F.J.; Jimenez-Barbero, J.; Gonzalez-Bello, C. Competitive inhibitors of Helicobacter pylori type II dehydroquinase: synthesis, biological evaluation, and NMR studies (2008), ChemMedChem, 3, 756-770.
[Han 2009] Han, J.; Lee, K.; Yoon, M.; Kang, S.; Kim, G. Cold stress regulation of a bi-functional 3-dehydroquinate dehydratase/shikimate dehydrogenase (DHQ/SDH)-like gene in the freshwater green alga Spirogyra varians (2009), Botanica Marina, 52, 178-185.
[Prazeres 2009] Prazeres, V.; Castedo, L.; Lamb, H.; Hawkins, A.; González-Bello, C. 2-Substituted-3-dehydroquinic acids as potent competitive inhibitors of type II dehydroquinase (2009), ChemMedChem, 4, 1980-1984.
[Blomberg 2009] Blomberg, L.; Mangold, M.; Mitchell, J.; Blumberger, J. Theoretical study of the reaction mechanism of Streptomyces coelicolor type II dehydroquinase (2009), J. Chem. Theory Comput., 5, 1284-1294.
[Prazeres 2010] Prazeres, V.F.; Tizon, L.; Otero, J.M.; Guardado-Calvo, P.; Llamas-Saiz, A.L.; van Raaij, M.J.; Castedo, L.; Lamb, H.; Hawkins, A.R.; Gonzalez-Bello, C. Synthesis and biological evaluation of new nanomolar competitive inhibitors of Helicobacter pylori type II dehydroquinase. Structural details of the role of the aromatic moieties with essential residues (2010), J. Med. Chem., 53, 191-200.
[Dias 2011] Dias, M.V.; Snee, W.C.; Bromfield, K.M.; Payne, R.J.; Palaninathan, S.K.; Ciulli, A.; Howard, N.I.; Abell, C.; Sacchettini, J.C.; Blundell, T.L. Structural investigation of inhibitor designs targeting 3-dehydroquinate dehydratase from the shikimate pathway of Mycobacterium tuberculosis (2011), Biochem. J., 436, 729-739.
[Light 2011a] Light, S.H.; Minasov, G.; Shuvalova, L.; Peterson, S.N.; Caffrey, M.; Anderson, W.F.; Lavie, A. A conserved surface loop in type I dehydroquinate dehydratases positions an active site arginine and functions in substrate binding (2011), Biochemistry, 50, 2357-2363.
[Shinagawa 2010] Shinagawa, E.; Adachi, O.; Ano, Y.; Yakushi, T.; Matsushita, K. Purification and characterization of membrane-bound 3-dehydroshikimate dehydratase from Gluconobacter oxydans IFO 3244, a new enzyme catalyzing extracellular protocatechuate formation (2010), Biosci. Biotechnol. Biochem., 74, 1084-1088.
[Peon 2010] Peon, A.; Otero, J.M.; Tizon, L.; Prazeres, V.F.; Llamas-Saiz, A.L.; Fox, G.C.; van Raaij, M.J.; Lamb, H.; Hawkins, A.R.; Gago, F.; Castedo, L.; Gonzalez-Bello, C. Understanding the key factors that control the inhibition of type II dehydroquinase by (2R)-2-benzyl-3-dehydroquinic acids (2010), ChemMedChem, 5, 1726-1733.
[Tran 2011] Tran, A.; Cergol, K.; West, N.; Randall, E.; Britton, W.; Bokhari, S.; Ibrahim, M.; Lapthorn, A.; Payne, R. Synthesis and evaluation of potent ene-yne inhibitors of type II dehydroquinases as tuberculosis drug leads (2011), ChemMedChem, 6, 262-265.
[Paz 2011] Paz, S.; Tizon, L.; Otero, J.; Llamas-Saiz, A.; Fox, G.; Van Raaij, M.; Lamb, H.; Hawkins, A.; Lapthorn, A.; Castedo, L.; Gonzalez-Bello, C. Tetrahydrobenzothiophene derivatives: conformationally restricted inhibitors of type II dehydroquinase (2011), ChemMedChem, 6, 266-272.
[Light 2011b] Light, S.H.; Minasov, G.; Shuvalova, L.; Duban, M.E.; Caffrey, M.; Anderson, W.F.; Lavie, A. Insights into the mechanism of type I dehydroquinate dehydratases from structures of reaction intermediates (2011), J. Biol. Chem., 286, 3531-3539.
[Tran 2010] Tran, A.; Cergol, K.; Britton, W.; Imran Bokhari, S.; Ibrahim, M.; Lapthorn, A.; Payne, R. Rapid assembly of potent type II dehydroquinase inhibitors via 'click' chemistry (2010), MedChemComm, 1, 271-275.
[Nishikura-Imamura 2014] Nishikura-Imamura, S.; Matsutani, M.; Insomphun, C.; Vangnai, A.S.; Toyama, H.; Yakushi, T.; Abe, T.; Adachi, O.; Matsushita, K. Overexpression of a type II 3-dehydroquinate dehydratase enhances the biotransformation of quinate to 3-dehydroshikimate in Gluconobacter oxydans (2014), Appl. Microbiol. Biotechnol., 98, 2955-2963.
[Devi 2013] Devi, A.S.; Ebihara, A.; Kuramitsu, S.; Yokoyama, S.; Kumarevel, T.; Ponnuraj, K. Crystal structure of type I 3-dehydroquinate dehydratase of Aquifex aeolicus suggests closing of active site flap is not essential for enzyme action (2013), Biochem. Biophys. Res. Commun., 432, 350-354.
[Coderch 2014] Coderch, C.; Lence, E.; Peon, A.; Lamb, H.; Hawkins, A.R.; Gago, F.; Gonzalez-Bello, C. Mechanistic insight into the reaction catalysed by bacterial type II dehydroquinases (2014), Biochem. J., 458, 547-557.
[Light 2014] Light, S.H.; Antanasijevic, A.; Krishna, S.N.; Caffrey, M.; Anderson, W.F.; Lavie, A. Crystal structures of type I dehydroquinate dehydratase in complex with quinate and shikimate suggest a novel mechanism of Schiff base formation (2014), Biochemistry, 53, 872-880.
[Blanco 2014] Blanco, B.; Sedes, A.; Peon, A.; Otero, J.M.; van Raaij, M.J.; Thompson, P.; Hawkins, A.R.; Gonzalez-Bello, C. Exploring the water-binding pocket of the type II dehydroquinase enzyme in the structure-based design of inhibitors (2014), J. Med. Chem., 57, 3494-3510.
[Yao 2012] Yao, Y.; Li, Z.S. New insights into the mechanism of the Schiff base hydrolysis catalyzed by type I dehydroquinate dehydratase from S. enterica: a theoretical study (2012), Org. Biomol. Chem., 10, 7037-7044.
[Ratia 2014] Ratia, K.; Light, S.H.; Antanasijevic, A.; Anderson, W.F.; Caffrey, M.; Lavie, A. Discovery of selective inhibitors of the Clostridium difficile dehydroquinate dehydratase (2014), PLoS ONE, 9, e89356.
[Light 2013] Light, S.H.; Anderson, W.F.; Lavie, A. Reassessing the type I dehydroquinate dehydratase catalytic triad: kinetic and structural studies of Glu86 mutants (2013), Protein Sci., 22, 418-424.
[Reiling 2014] Reiling, S.; Kelleher, A.; Matsumoto, M.; Robinson, G.; Asojo, O. Structure of type II dehydroquinase from Pseudomonas aeruginosa (2014), Acta Crystallogr. Sect. F, 70, 1485-1491 .
[Liu 2015] Liu, C.; Liu, Y.; Sun, Q.; Jiang, C.; Liu, S. Unraveling the kinetic diversity of microbial 3-dehydroquinate dehydratases of shikimate pathway (2015), AMB Express, 5, 007 .
[Maneiro 2014] Maneiro, M.; Peon, A.; Lence, E.; Otero, J.M.; Van Raaij, M.J.; Thompson, P.; Hawkins, A.R.; Gonzalez-Bello, C. Insights into substrate binding and catalysis in bacterial type I dehydroquinase (2014), Biochem. J., 462, 415-424 .
[de Avila 2018] de Avila, M.B.; de Azevedo, W.F. Development of machine learning models to predict inhibition of 3-dehydroquinate dehydratase (2018), Chem. Biol. Drug Des., 92, 1468-1474 .
[Howard 2015] Howard, N.I.; Dias, M.V.; Peyrot, F.; Chen, L.; Schmidt, M.F.; Blundell, T.L.; Abell, C. Design and structural analysis of aromatic inhibitors of type II dehydroquinase from Mycobacterium tuberculosis (2015), ChemMedChem, 10, 116-133 .
[Peon 2017] Peon, A.; Robles, A.; Blanco, B.; Convertino, M.; Thompson, P.; Hawkins, A.R.; Caflisch, A.; Gonzalez-Bello, C. Reducing the flexibility of type II dehydroquinase for inhibition a fragment-based approach and molecular dynamics study (2017), ChemMedChem, 12, 1512-1524 .
[Iqbal 2017] Iqbal, N.; Kumar, M.; Sharma, P.; Yadav, S.P.; Kaur, P.; Sharma, S.; Singh, T.P. Binding studies and structure determination of the recombinantly produced type-II 3-dehydroquinate dehydratase from Acinetobacter baumannii (2017), Int. J. Biol. Macromol., 94, 459-465 .
[Petersen 2015] Petersen, G.O.; Saxena, S.; Renuka, J.; Soni, V.; Yogeeswari, P.; Santos, D.S.; Bizarro, C.V.; Sriram, D. Structure-based virtual screening as a tool for the identification of novel inhibitors against Mycobacterium tuberculosis 3-dehydroquinate dehydratase (2015), J. Mol. Graph. Model., 60, 124-131 .
[Tizon 2015] Tizon, L.; Maneiro, M.; Peon, A.; Otero, J.M.; Lence, E.; Poza, S.; van Raaij, M.J.; Thompson, P.; Hawkins, A.R.; Gonzalez-Bello, C. Irreversible covalent modification of type I dehydroquinase with a stable Schiff base (2015), Org. Biomol. Chem., 13, 706-716 .
[Lence 2018] Lence, E.; van der Kamp, M.W.; Gonzalez-Bello, C.; Mulholland, A.J. QM/MM simulations identify the determinants of catalytic activity differences between type II dehydroquinase enzymes (2018), Org. Biomol. Chem., 16, 4443-4455 .
[Cheung 2014] Cheung, V.W.; Xue, B.; Hernandez-Valladares, M.; Go, M.K.; Tung, A.; Aguda, A.H.; Robinson, R.C.; Yew, W.S. Identification of polyketide inhibitors targeting 3-dehydroquinate dehydratase in the shikimate pathway of Enterococcus faecalis (2014), PLoS ONE, 9, e103598 .
[Tahara 2020] Tahara, K.; Nishiguchi, M.; Funke, E.; Miyazawa, S.I.; Miyama, T.; Milkowski, C. Dehydroquinate dehydratase/shikimate dehydrogenases involved in gallate biosynthesis of the aluminum-tolerant tree species Eucalyptus camaldulensis (2020), Planta, 253, 3 .
[Miranda 2021] Miranda, P.H.S.; Lourenco, E.M.G.; Morais, A.M.S.; de Oliveira, P.I.C.; Silverio, P.S.S.N.; Jordao, A.K.; Barbosa, E.G. Molecular modeling of a series of dehydroquinate dehydratase type II inhibitors of Mycobacterium tuberculosis and design of new binders (2021), Mol. Divers., 25, 1-12.